D-ribose degradation in Citrobacter koseri (strain ATCC BAA-895 / CDC 4225-83 / SGSC4696)

Class: Carbohydrate metabolism

Sub-pathway: D-ribose 5-phosphate from beta-D-ribopyranose
Step 1 of 2: D-ribose pyranase, gene rbsD (CKO_00088), UniProt A8ACQ4, EC 5.4.99.62
  beta-D-ribopyranose = beta-D-ribofuranose [RHEA:25432]
  Location: Cytoplasm
  Evidence for the pathway: by sequence model
